Myxocoxanthin (cpd14591) in ModelSEED biochemistry

formula C40H56O, charge 0, mass 552.0; SMILES CC1=C(/C=C/C(C)=C/C=C/C(C)=C/C=C/C=C(C)/C=C/C=C(C)/C=C/C=C(C)/C=C/CC(C)(C)O)C(C)(C)CCC1; InChIKey JLURGIFQNZBRAB-CJXMTMHDSA-N

Synonyms: (3'E)-3',4'-didehydro-1',2'-dihydro-beta,psi-caroten-1'-ol; 1',2'-dihydro-1'-hydroxytorulene; 1'-Hydroxytorulene; 1'-OH-torulene; 1'-hydroxytorulene; 3',4'-didehydro-1',2'-dihydro-beta,psi-caroten-1'-ol

KEGG C15860; MetaCyc CPD-17309; ChEBI 80134

Formed in:
- 1'-Hydroxy-gamma-carotene <=> 2 H+ + Myxocoxanthin (rxn07348, EC 1.14.99.-)
- 3,4-Dehydrorhodopin => Myxocoxanthin (rxn43122)
- 1'-Hydroxy-gamma-carotene + Sulfur-Acceptors <=> 2 H+ + Myxocoxanthin + Donor-H2 (rxn54645)
- 1'-Hydroxy-gamma-carotene + Acceptor <=> Myxocoxanthin + Donor-H2 (rxn59830)
Consumed in:
- Myxocoxanthin => Deinoxanthin (rxn07652)
- O2 + Myxocoxanthin + Donor-H2 <=> H2O + Acceptor + hydroxydeoxyflexixanthin (rxn41247)
- O2 + 2 H+ + Myxocoxanthin + 2 Reduced-ferredoxins <=> H2O + plectaniaxanthin + 2 Oxidized-ferredoxins (rxn43799)
- 2 O2 + Myxocoxanthin + 2 Donor-H2 <=> 3 H2O + 2 Acceptor + deoxyflexixanthin (rxn45523)
- O2 + Myxocoxanthin + Donor-H2 <=> H2O + Acceptor + plectaniaxanthin (rxn59801)